Engineered pathway for artemisinic acid production in S
Harnessing nature's toolbox: regulatory elements for synthetic biology. Patrick M. Boyle, et al. J R Soc Interface. 2009 Aug 6;6(Suppl 4):S535-S546. PMC2843961, F4

Engineered pathway for artemisinic acid production in S. cerevisiae. Blue arrows indicate enzymes indirectly upregulated by expression of upc2-1. Green arrows indicate enzymes that were directly upregulated. The red repression arrow indicates that ERG9 was placed under the control of a methionine-repressed promoter, reducing flux to squalene synthesis. Green boxes indicate the exogenous enzymes ADS and CYP71AV1 and the redox partner protein CPR (). CoA, coenzyme A; HMG-CoA, 3-hydroxy-3-methyl-glutaryl-CoA; IPP, isopentenylpyrophosphate; GPP, geranyl pyrophosphate.
